Glucagon
organism not stated, Comparative Toxicogenomics Database, MeSH D005934

Effects on cell and tissue processes:
- Glucagon results in increased gluconeogenesis (PMID 8931639)
- [Glucagon results in increased gluconeogenesis] inhibits the reaction [Xylitol results in increased degradation of Adenine Nucleotides] (PMID 8931639)
- [Glucagon results in increased gluconeogenesis] which affects the activity of XDH protein (PMID 8931639)
- [Glucagon results in increased gluconeogenesis] which results in increased abundance of Pyruvic Acid (PMID 8931639)
- [Glucagon results in increased gluconeogenesis] which results in increased chemical synthesis of NAD (PMID 8931639)
- Glucagon results in increased glycogen catabolic process, in Liver (PMID 8931639)
- Glycogen affects the reaction [[Glucagon results in increased glycogen catabolic process] which results in increased abundance of Sugar Phosphates], in Liver (PMID 8931639)
- [Glycogen affects the reaction [[Glucagon results in increased glycogen catabolic process] which results in increased abundance of Sugar Phosphates]] which affects the degradation of purine, in Liver (PMID 8931639)
- Glucagon results in decreased lipid biosynthetic process, in Fetus, Hepatocytes, Cells, Cultured (PMID 2667643)
- Glucose inhibits the reaction [Glucagon results in decreased lipid biosynthetic process], in Fetus, Hepatocytes, Cells, Cultured (PMID 2667643)
